Caption: Proposed model of TCR-CXCR4–mediated stabilization of cytokine mRNA transcripts. Ligation of TCR induces the TCR to associate with and transactivate CXCR4 on S339 which leads to stabilization of IL-2, IL-4, and IL-10 mRNA transcripts via activation of a PREX1-Rac1–signaling pathway. CDS, coding sequence.
Paper: TCR-CXCR4 signaling stabilizes cytokine mRNA transcripts via a PREX1-Rac1 pathway: implications for CTCL. Kimberly N. Kremer, et al. Blood. 2017 Aug 24;130(8):982-994. PMC5570680, F7
Pathway figure: Proposed model of TCR-CXCR4–mediated stabilization of cytokine mRNA transcripts
